PM 00104
Homo sapiens, Comparative Toxicogenomics Database, MeSH C500383

Interactions in context:
- ZNF93 protein results in decreased susceptibility to PM 00104 (PMID 19742314)
